MNXR200858: reaction in the MetaNetX namespace

Reaction: malonyl-CoA (MNXM1106093) + 5 H(+) (MNXM1) + L-pipecolate (MNXM684) + 3 NADPH (MNXM738702) = (1S,8aS)-octahydroindolizin-1-ol (MNXM1128830) + CO2 (MNXM13) + 3 NADP(+) (MNXM5) + CoA (MNXM727276) + 2 H2O (WATER)
Mass and charge balanced.
Compounds:
- malonyl-CoA (MNXM1106093; chebi:57384), C24H33N7O19P3S, charge -5, SMILES CC(C)(COP(=O)([O-])OP(=O)([O-])OC[C@H]1O[C@@H](N2C=NC3=C2N=CN=C3N)[C@H](O)[C@@H]1OP(=O)([O-])[O-])[C@@H](O)C(=O)NCCC(=O)NCCSC(=O)CC(=O)[O-]
- H(+) (MNXM1; mnx:PROTON), H, charge 1, SMILES [H+]
- L-pipecolate (MNXM684; chebi:61185), C6H11NO2, charge 0, SMILES O=C([O-])[C@@H]1CCCC[NH2+]1
- NADPH (MNXM738702; chebi:57783), C21H26N7O17P3, charge -4, SMILES NC(=O)C1=CN([C@@H]2O[C@H](COP(=O)([O-])OP(=O)([O-])OC[C@H]3O[C@@H](N4C=NC5=C4N=CN=C5N)[C@H](OP(=O)([O-])[O-])[C@@H]3O)[C@@H](O)[C@H]2O)C=CC1
- (1S,8aS)-octahydroindolizin-1-ol (MNXM1128830; chebi:167676), C8H16NO, charge 1, SMILES O[C@H]1CC[NH+]2CCCC[C@@H]12
- CO2 (MNXM13; chebi:16526), CO2, charge 0, SMILES O=C=O
- NADP(+) (MNXM5; chebi:58349), C21H25N7O17P3, charge -3, SMILES NC(=O)C1=CC=C[N+]([C@@H]2O[C@H](COP(=O)([O-])OP(=O)([O-])OC[C@H]3O[C@@H](N4C=NC5=C4N=CN=C5N)[C@H](OP(=O)([O-])[O-])[C@@H]3O)[C@@H](O)[C@H]2O)=C1
- CoA (MNXM727276; chebi:57287), C21H32N7O16P3S, charge -4, SMILES CC(C)(COP(=O)([O-])OP(=O)([O-])OC[C@H]1O[C@@H](N2C=NC3=C2N=CN=C3N)[C@H](O)[C@@H]1OP(=O)([O-])[O-])[C@@H](O)C(=O)NCCC(=O)NCCS
- H2O (WATER; mnx:WATER), H2O, charge 0, SMILES [H]O[H]

The same reaction in each source database:
- Rhea 67132: L-pipecolate + malonyl-CoA + 3 NADPH + 5 H(+) = (1S,8aS)-octahydroindolizin-1-ol + CO2 + 3 NADP(+) + CoA + 2 H2O
